Pathway figure: Several typical post-translational modifications of PGK1
Paper: PGK1-mediated cancer progression and drug resistance. Yu He, et al. Am J Cancer Res. 2019;9(11):2280-2302. PMC6895440, F2
Possible Homo sapiens genes, matched automatically to the figure's text: PGK1, MTOR, HDAC3, EGFR, PIN1, PDPK1

Caption: Several typical post-translational modifications of PGK1. A. KAT9 is a potential acetyltransferase of PGK1, which increases the K220 acetylation level and inhibits PGK1 enzyme activity by blocking its binding with substrate ADP. On the other hand, insulin-induced PI3K/AKT/mTOR pathway increases S424 phosphorylation of HDAC3, which promotes PGK1-HDAC3 interaction and PGK1 deacetylation at K220 to stimulate PGK1 activity. Finally, this HDAC3-dependent PGK1 deacetylation increases the production of glycolytic ATP, 3-PG and NADPH in cells. B. Hypoxia and glutamine deprivation inhibit mTOR-dependent ARD1 phosphorylation at S228, which enables ARD1 to interact with PGK1 for PGK1 acetylation. Next, the acetylated PGK1 binds to and phosphorylates Beclin1 at S30, which leads to activation of the VPS34-Beclin1-ATG14L complex for autophagosome formation. C. Signals (hypoxia, activation of EGFR, and K-Ras/B-Raf mutation) induce ERK-dependent phosphorylation of PGK1 at S203. Phosphorylated PGK1 is transported to mitochondria under the regulation of TOM complex and PIN1. Mitochondrial PGK1 functions as a protein kinase to phosphorylate and activate PDHK1, which further leads to phosphorylation and inactivation of PDH complex. This process results in the decrease of mitochondrial pyruvate metabolism and ROS generation and the enhancement of glycolysis in cytoplasm, and ultimately promotes GBM cell proliferation and tumorigenesis. D. M2-polarized macrophages secrete IL-6 to increase PDPK1-dependent PGK1 phosphorylation in GBM cells. This phosphorylation can reduce the 3-PG affinity of PGK1, which facilitates the equilibrium of the PGK1-catalyzed reaction toward glycolysis.
